Relations of Homo sapiens octanoate in Recon X, through Pathway Commons
Pathway Commons derived these pairs by rule from the database's reactions. Any PMIDs belong to those reactions, and may not test the pair.

octanoate is used to produce adenosine 5'-monophosphate; octanoyl-CoA(4-).
octanoate reacts with coenzyme A(4-).